Myoblasts
Organism: Homo sapiens
Source: PanglaoDB, cell type

Members (33):
1. ACHE, ADAM12, ANGPT2, ARL4D, BRAF, CAPN1, CCL2, CDH15, CXCL1, DES, EGFR, ENO3, FGFR4, FLNC, IGF2, LIF, MUSK, MYD88, MYF5, MYF6, MYOD1, MYOG, NGF, PAX3, PAX7, PDZRN3, SIX1, STK40, TBX3, TNFRSF12A, TPM2, TTN, ZBTB16